MNXR181152: alcohol dehydrogenase [NAD(P)+]

Reaction: (1R,2S,4S)-neoisodihydrocarveol (MNXM4904) + NADP(+) (MNXM5) = (S)-(-)-citronellal (MNXM6560) + NADPH (MNXM738702)
Not balanced or not checked.
Compounds:
- (1R,2S,4S)-neoisodihydrocarveol (MNXM4904; chebi:153), C10H18O, charge 0, SMILES C=C(C)[C@H]1CC[C@@H](C)[C@@H](O)C1
- NADP(+) (MNXM5; chebi:58349), C21H25N7O17P3, charge -3, SMILES NC(=O)C1=CC=C[N+]([C@@H]2O[C@H](COP(=O)([O-])OP(=O)([O-])OC[C@H]3O[C@@H](N4C=NC5=C4N=CN=C5N)[C@H](OP(=O)([O-])[O-])[C@@H]3O)[C@@H](O)[C@H]2O)=C1
- (S)-(-)-citronellal (MNXM6560; chebi:368), C10H18O, charge 0, SMILES CC(C)=CCC[C@H](C)CC=O
- NADPH (MNXM738702; chebi:57783), C21H26N7O17P3, charge -4, SMILES NC(=O)C1=CN([C@@H]2O[C@H](COP(=O)([O-])OP(=O)([O-])OC[C@H]3O[C@@H](N4C=NC5=C4N=CN=C5N)[C@H](OP(=O)([O-])[O-])[C@@H]3O)[C@@H](O)[C@H]2O)C=CC1
EC numbers: 1.1.1.71 (alcohol dehydrogenase [NAD(P)(+)])

The same reaction in each source database:
- ModelSEED rxn35816 (alcohol dehydrogenase [NAD(P)+]; ALCOHOL-DEHYDROGENASE-NADP+-RXN.c.metaexp.CPD-10033_CPD-7986_NADP_NADPH; alcohol dehydrogenase [NAD(P)]; alcohol:NAD(P)+ oxidoreductase; aldehyde reductase (NADPH/NADH); retinal reductase): NADP + H+ + (1R,2S,4S)- Neoiso-dihydrocarveol = NADPH + (S)-(-)-Citronellal
